SNR77 (SGD:S000007311)
GO-CAM causal activity model. Organism: Saccharomyces cerevisiae S288C.

Annotated activities:
- SNR77 acts in rRNA methylation [mutant phenotype: PMID 9891049]
- SNR77 has rRNA 2'-O-ribose methylation guide activity [mutant phenotype: PMID 10024243]
Other statements:
- SNR77 (located in nucleolus) [curator inference: PMID 10024243]
- SNR77 (part of box C/D methylation guide snoRNP complex) [curator inference: PMID 10024243]